The Pore-forming and Na+ Channel-interacting Ladder-shaped Polyether (LPE) Family (TC 1.D.114)
============================================================

Transporter Classification Database family. Class 1: Channels/Pores; subclass 1.D: Non-Ribosomally Synthesized Channels.

The Pore-forming and Na+ Channel-interacting Ladder-shaped Polyether (LPE) Family

Ladder-shaped polyether compounds, represented by brevetoxins, ciguatoxins, maitotoxin, and prymnesins, are thought to possess high affinity for transmembrane proteins. As a model compound of ladder-shaped polyethers, Mori et al. 2005 adopted desulfated yessotoxin and examined its interaction with glycopholin A, a membrane protein known to form dimers and higher oligomers. Desulfated yessotoxin interacts with the transmembrane α-helix so as to induce the dissociation of glycopholin oligomers when examined by SDS and PFO gel electrophoresis. Thus. ladder-shaped polyethers interact with transmembrane helices. Of the marine polyethers, maitotoxin is not only the most complex and most toxic of the class, it is also the largest nonpolymeric natural product known (Nicolaou et al. 2008). The molecular determinants of brevetoxin binding to voltage-gated sodium channels have been studied (Konoki et al. 2019).

Brevetoxins, involved in the 'red tide' as well as shellfish poisoning, bind to cell membranes and membrane proteins. Brevetoxin B (BTX-B) interacts specifically with neuronal sodium channels and induces selective ion movements across lipid bilayers through transmembrane BTX self-assemblies (Matile et al. 1996). The active BTX-B complex in lipid bilayers is a cyclic, transmembrane , self-assembly, consisting of antiparallel aligned BTX molecules that mediate selective ion movement through membranes. The differences in pore formation mechanisms between BTX derivatives may be reflected in differences in pore formation by natural BTX variants, perhaps explaining their varying levels of toxicity (Matile et al. 1996). Some of these compounds may function by a carrier mechanism rather than a pore-type mechanism, and therefore, they are also listed under in TC Family 2.B.5.

Diarrhetic poisoning by bivalve molluscs, diarrhetic shellfish poisoning, is due to consumption of mussels containing biotoxins produced by some Dinoflagellates. Toxic effects of yessotoxin (YTX) include morphological alterations of mitochondria from heart and liver. YTX opens the permeability transition pore (PTP) of the inner mitochondrial membrane at nanomolar concentrations, dependent on calcium, and it induces membrane depolarization (Bianchi et al. 2004). YTX exerts different in vitro activities, such as changes of intracellular calcium and cyclic AMP levels, alteration of cytoskeletal and adhesion molecules, and caspases activation (Tubaro et al. 2010).

The generalized reaction catalyzed by these pore-forming compounds is:

ion (in) ⇋ ion (out)